Protein lipoylation via endogenous pathway in Coxiella burnetii (strain RSA 331 / Henzerling II)

Class: Protein modification

Sub-pathway: protein N(6)-(lipoyl)lysine from octanoyl-[acyl-carrier-protein]
Step 1 of 2: Octanoyltransferase, gene lipB (COXBURSA331_A1413), UniProt A9NDX7, EC 2.3.1.181
  octanoyl-[ACP] + L-lysyl-[protein] = N(6)-octanoyl-L-lysyl-[protein] + holo-[ACP] + H(+) [RHEA:17665]
  Location: Cytoplasm
  Evidence for the pathway: by sequence model
Step 2 of 2: Lipoyl synthase, gene lipA (COXBURSA331_A1414), UniProt A9NDX8, EC 2.8.1.8
  [[Fe-S] cluster scaffold protein carrying a second [4Fe-4S](2+) cluster] + N(6)-octanoyl-L-lysyl-[protein] + 2 oxidized [2Fe-2S]-[ferredoxin] + 2 S-adenosyl-L-methionine + 4 H(+) = [[Fe-S] cluster scaffold protein] + N(6)-[(R)-dihydrolipoyl]-L-lysyl-[protein] + 4 Fe(3+) + 2 hydrogen sulfide + 2 5'-deoxyadenosine + 2 L-methionine + 2 reduced [2Fe-2S]-[ferredoxin] [RHEA:16585]
  Cofactors: [4Fe-4S] cluster
  Location: Cytoplasm
  Evidence for the pathway: by sequence model
